SNF2H-BAZ1A complex
Homo sapiens, CORUM

ATPase activity of WCRF complex is stimulated by nucleososmal DNA.

Synonyms: WCRF complex; WCRF/hACF complex; BAZ1A-SMARCA5 complex
Functions: nucleus; DNA topological change; regulation of DNA-templated transcription; chromosome organization
Purification: chromatography technology
Reference: PMID 10655480

Subunits (2):
- BAZ1A (bromodomain adjacent to zinc finger domain 1A): Bromodomain adjacent to zinc finger domain protein 1A
- SMARCA5 (SNF2 related chromatin remodeling ATPase 5): SWI/SNF-related matrix-associated actin-dependent regulator of chromatin subfamily A member 5
